MNXR120638: reaction in the MetaNetX namespace

Reaction: 3-hydroxy-4-methylanthranilyl-5'-AMP (MNXM162630) + a holo-[AcmD acyl-carrier protein] (MNXM164461) = O-[S-3-hydroxy-4-methylanthranilyl]serine residue (MNXM163539) + H(+) (MNXM1) + AMP (MNXM728294)
Mass and charge balanced.
Compounds:
- 3-hydroxy-4-methylanthranilyl-5'-AMP (MNXM162630; chebi:91232), C18H20N6O9P, charge -1, SMILES CC1=C(O)C(N)=C(C(=O)OP(=O)([O-])OC[C@H]2O[C@@H](N3C=NC4=C3N=CN=C4N)[C@H](O)[C@@H]2O)C=C1
- a holo-[AcmD acyl-carrier protein] (MNXM164461; metacycM:Holo-AcmD-Proteins), C14H25N3O8PS*2, charge -1, SMILES [*]N[C@@H](COP(=O)([O-])OCC(C)(C)[C@@H](O)C(=O)NCCC(=O)NCCS)C([*])=O
- O-[S-3-hydroxy-4-methylanthranilyl]serine residue (MNXM163539; chebi:131912), C22H32N4O10PS*2, charge -1, SMILES [*]N[C@@H](COP(=O)([O-])OCC(C)(C)[C@@H](O)C(=O)NCCC(=O)NCCSC(=O)C1=C(N)C(O)=C(C)C=C1)C([*])=O
- H(+) (MNXM1; mnx:PROTON), H, charge 1, SMILES [H+]
- AMP (MNXM728294; chebi:456215), C10H12N5O7P, charge -2, SMILES NC1=NC=NC2=C1N=CN2[C@@H]1O[C@H](COP(=O)([O-])[O-])[C@@H](O)[C@H]1O

The same reaction in each source database:
- MetaCyc RXN-17075: 3-hydroxy-4-methylanthranilyl-adenylate + a holo-[AcmD acyl-carrier protein] => a 3-hydroxy-4-methyl-anthranilyl-[AcmD acyl-carrier protein] + AMP + H+
